(GlcN)1(Ino(acyl)-P)1(Man)4(EtN)2(P)2 (cpd21596) in ModelSEED biochemistry

KEGG G00141

Formed in:
- Phosphatidylethanolamine + (GlcN)1(Ino(acyl)-P)1(Man)4(EtN)1(P)1 <=> 1,2-Diacyl-sn-glycerol + (GlcN)1(Ino(acyl)-P)1(Man)4(EtN)2(P)2 (rxn39532)
Consumed in:
- Phosphatidylethanolamine + (GlcN)1(Ino(acyl)-P)1(Man)4(EtN)2(P)2 <=> 1,2-Diacyl-sn-glycerol + (GlcN)1(Ino(acyl)-P)1(Man)4(EtN)3(P)3 (rxn39533)